EC 2.2.1.1: transketolase (BRENDA) (part 10 of 11)
Reaction: sedoheptulose 7-phosphate + D-glyceraldehyde 3-phosphate = D-ribose 5-phosphate + D-xylulose 5-phosphate

Purification:
- about 50% of the resulting protein expressed in Escherichia coli is the apoenzyme, which rapidly loses its activity during isolation and purification. Addition of thiamine diphosphate during expression increases the holoenzyme content to 75%. Enzyme can be purified from the cofactor by precipitation with ammonium sulfate at pH 3.5; Mycobacterium tuberculosis [Shcherbakova 2022]
- ammonium sulfate precipitation, Ni-NTA column chromatography and Superdex S200 gel filtration; Craterostigma plantagineum [Zhang 2016]
- His-tagged wild-type transketolase purified on Ni-NTA resin; Escherichia coli [Martinez-Torres 2007]
- immunoaffinity chromatography; Saccharomyces cerevisiae, Spinacia oleracea, Rattus norvegicus [Demuynck 1990, Paoletti 1986, Paoletti 1983]
- Ni-NTA column chromatography; Geobacillus stearothermophilus, Bacillus methanolicus, Chlamydomonas reinhardtii, Escherichia coli [Abdoul-Zabar 2013, Markert 2014, Pasquini 2017, Baierl 2018, Saravanan 2017, Klaus 2017]
- Ni2+-NTA agarose resin column chromatography and Superdex S-200 gel filtration; Scheffersomyces stipitis [Hsu 2016]
- nickel-chelation column chromatography and gel filtration; Ligilactobacillus salivarius [Lukacik 2015]
- no isozymes, inseparable from triosephosphate isomerase EC 5.3.1.1; Cyberlindnera jadinii [Klein 1977]
- on Ni-NTA resin; Escherichia coli [Aucamp 2008]
- on Ni-NTA resin-bound MarR; Escherichia coli [Domain 2007]
- on Ni2+-NTA resin and by ammonium sulfate precipitation; Plasmodium falciparum [Joshi 2008]
- partial; Homo sapiens [Warnock 1982]
- partial, 5 multiple forms by isoelectric focusing; Rattus norvegicus [Paoletti 1986]
- recombinant enzyme; Trypanosoma brucei [Stoffel 2011]
- recombinant protein; Cereibacter sphaeroides, Homo sapiens [Bobst 2004, Meshalkina 2010]
- to homogeneity; Saccharomyces cerevisiae [Yurshev 2007]
- wild-type and mutant A29E purified on Ni-NTA resin; Escherichia coli [Hibbert 2007]
- wild-type and mutant D469T; Escherichia coli [Hibbert 2008]
- YEA-His Spin column chromatography; Saccharum officinarum [Kalhori 2013]

Renaturation:
- hemiholotransketolase 1 is the enzyme in which the only functional active center is the one exhibiting higher affinity for thiamine diphosphate. In the presence of Ca2+, the active centers of transketolase differ in their affinity for thiamine diphosphate by approximately one order of magnitude. When adding an equimolar amount of thiamine diphosphate to apotransketolase, it becomes completely bound to the 1 active center and is not dissociated from it in the course of subsequent experiments. Hemiholotransketolase 2 is the enzyme in which the only functional active center is the one exhibiting lower affinity for the coenzyme. In order to obtain this species of transketolase, active center 1, the affinity of which for thiamine diphosphate is higher, is to be blocked by an inactive analogue of the coenzyme, hydroxythiamine diphosphate; Saccharomyces cerevisiae [Yurshev 2007]
- thiamine diphosphate reconstitutes dissociated holoenzyme; Triticum aestivum, Spinacia oleracea [Murphy 1982]

Application:
- development of a comprehensive reaction model for a transketolase mediated carbon-carbon formation, based on the synthesis of erythrulose, which includes component degradation as a function of time and concentration as well as glycolaldehyde toxicity towards the enzyme and which can perform detailed simulations and link bioconversion to upstream fermentation and downstream product purification to determine optimal operating strategies to minimise process costs; synthetic construct [Chen 2007]
- phylogenetically variant active-site residues are useful for modulating activity of transketolase on natural or structurally-homologous substrates, whereas conserved residues which no longer interact with modified target substrates are useful sites to apply saturation mutagenesis for improvement of activity of transketolase; Escherichia coli [Hibbert 2007]
- ppGpp-dependent functional pathway that operates through transketolase B, and which is buffered in wild-type strain by the presence of an isozyme, transketolase A; Escherichia coli [Harinarayanan 2008]
- strategy for identifying target sites for focussed saturation mutagenesis of transketolase, for the incremental modification of substrate specificity. Shell active-site residues that are phylogenetically variant can be randomly mutated to improve the overall activity but not specificity of transketolase. Residues with low sequence entropy that no longer interact with either of the smaller target substrates can similarly provide non-specific activity improvements in at least half of the mutants. The other half of these mutants show a preference for the hydroxylated substrate. Residues with low sequence entropy that interact directly with altered regions of the target substrate are most likely to improve the substrate specificity; Escherichia coli [Hibbert 2008]
- analysis (a rapid microplate-based approach for measuring the denaturation curves by intrinsic tryptophan fluorescence for simple monomeric and two-state unfolding proteins like transketolase); Escherichia coli [Aucamp 2008]
- analysis (coupling of a transketolase reaction that converts D-fructose 6-phosphate to D-erythrose 4-phosphate, which can then be converted to 4-phosphate D-erythronate using erythrose-4-phosphate dehydrogenase, a reaction that reduces NAD+ to NADH and can be easily followed spectrophotometrically); Leishmania mexicana [Naula 2008]
- analysis (development of a gas chromatography-based method to screen enzyme activity and stereoselectivity on a wide range of polyol substrates. Method shows reproducibility, sensitivity and range of detection. In combination with HPLC screening, it can be used efficiently to test mutant libraries obtained by directed evolution methods); Escherichia coli, Saccharomyces cerevisiae [Ranoux 2012]
- analysis (establishment of a rapid microplate-based HPLC assay for transketolase, for rapidly determining substrate and product concentration suitable for optimisation of biocatalytic process conditions and screening directed evolution libraries, which can be used to determine transketolase activity with a throughput of up to 1200 samples per day, whereas the well-to-well variation from HPLC measurement is just 1.9% for the lowest activities measured); Escherichia coli [Miller 2007]
- analysis (highly effective, stable and sensitive method for measuring TKT activity, incorporating xylulokinase, which induces generation of xylulose 5-phosphate from xylulose, from Saccharomyces cerevisiae into conventional TKT assay); Escherichia coli [Lee 2008]
- analysis (low cost, rapid colorimetric transketolase assay, able to detect value above 8% bioconversion using non-alpha-hydroxylated aldehydes as acceptor substrates. The assay is significantly faster and more convenient to use than HPLC and can be used with a range of aliphatic and aromatic aldehydes. In addition, analysis of the alpha,alpha'-dihydroxyketone produced in the bioconversion can be quantified using this assay system with high-throughput. Furthermore, this method has the potential to be used to screen other chemical reactions or bioconversions leading to the formation of products possessing a 2-hydroxyketone motif); Escherichia coli [Smith 2006]
- analysis (tetrazolium red-based colorimetric assay to screen for transketolase activity with a range of aldehyde acceptors. The assay is able to detect >8% bioconversion using non-alpha-hydroxylated aldehydes as acceptor substrates and is significantly faster and more convenient to use than chromatographic procedures); Escherichia coli [Smith 2006]
- biotechnology (substrate specificity of transketolase for the donor substrate is broader than expected. Possibility of detecting wild-type transketolase activity in vitro from a L-tyrosine derivative bearing a D-threo ketose, based on the release of L-tyrosine. For cells both auxotrophic for L-tyrosine and expressing transketolase, it shall be possible to carry out this assay in vivo. This strategy may offer the first stereospecific selection test for transketolase mutants); Saccharomyces cerevisiae [Charmantray 2008]
- biotechnology improvement of biocatalytic processes using transketolase over prolonged reaction times will need to address the formation of cofactor-associated intermediate state; Escherichia coli [Martinez-Torres 2007]
- drug development (Plasmodium falciparum transketolase shows low homology with the host enzyme, thus may serve as a novel and promising target for designing inhibitors with anti-malarial activity); Plasmodium falciparum [Joshi 2008]
- drug development (non-permanently charged thiamine mimetics (thiamine analogs possessing B-rings unable to participate in the cycle) are competent substrates for thiamine pyrophosphokinase, and the resulting pyrophosphates antagonize the activity of transketolase in vitro. Despite remarkable potencies in enzymatic assays, cellular potencies are modest to poor. Inhibition of the thiamine-utilizing enzyme transketolase is linked with diminished tumor cell proliferation); Homo sapiens [Thomas 2008b]
- drug development (ring-opened analogs of the transketolase inhibitor 'N30-pyridyl thiamine'; 3-(6-methyl-2-amino-pyridin-3-ylmethyl)-5-(2-hydroxy-ethyl)-4-methyl-thiazol-3-ium chloride hydrochloride are effectively transformed in vivo to the active thiazoliums, whereby the effectiveness of this transformation is dependent on the sulfur moiety. The pharmacokinetic properties of the transketolase inhibitor are improved, the Cmax is reduced, thus avoiding toxicity, and higher distribution and exposure correlate in vivo with a stronger and longer inhibition of blood transketolase); Mus musculus [Le Huerou 2008]
- drug development (target for inhibition in the treatment of cancer); Homo sapiens [Thomas 2008a]
- industry (production of abundant intermediates for industrially erythritol production); Moniliella megachiliensis [Sawada 2009]
- medicine (TKTL 1 is highest expressed in cell lines derived from more invasive tumors but the expression level is not strongly correlated to proliferation rate, to GLUT-1 expression or to the response to oxythiamine. Overexpression of TKTL-1 is not an indicator for responsiveness to oxythiamine); Homo sapiens [Froehlich 2009]
- medicine (TKTL1 gene influences total transketolase activity and cell proliferation in human nasopharyngeal carcinoma cells, suggesting that TKTL1 gene plays an important role on glycometabolism in tumors and may become a novel target for tumor gene therapy); Homo sapiens [Zhang 2008]
- medicine (TKTL1 overexpression in papillary thyroid carcinoma bigger than 1.5 cm may be considered a factor that facilitates tumor growth and progression. Significant association between TKTL1 protein expression and the presence of multifocality, bilaterality, extrathyroidal extension, vascular invasion, sclerosis, and lymph-node metastases); Homo sapiens [Zerilli 2008]
- medicine (TKTL1 overexpression is associated with a more aggressive behavior and shorter survival of laryngeal squamous cell carcinomas); Homo sapiens [Voelker 2007]
- medicine (TKTL1 plays a crucial role in ovarian cancer metabolism and its expression predicts poor prognosis. TKTL1 could thus have a possible value as target for nontoxic antitumoral therapeutic approaches especially in advanced ovarian cancer, a disease where really efficient treatment options are limited); Homo sapiens [Krockenberger 2007]
- medicine (TktA interacts with MarR. TktA decreases MarR repressor activity. Overexpressing tktA decreases antibiotic susceptibility. Endogenous TktA enhances multiple antibiotic resistance to a small degree through release of MarR repression of the marRAB operon); Escherichia coli [Domain 2007]
- medicine (both TKTL1 and p-Akt play an important role in the progression of cervical neoplasia, which may be due to their impact on glycolysis. Intensity of the expression of TKTL1 and the oncogene p-Akt increases significantly with an increase in the histopathological grade of cervical tissues. TKTL1 and p-Akt can be possibly valuable targets for nontoxic antitumor therapeutic approaches, especially in cervical precancerous lesions and cancer); Homo sapiens [Kohrenhagen 2008]
- medicine (enzyme inhibition sensitizes cancer cells to sorafenib treatment); Homo sapiens [Xu 2016]
- medicine (high nuclear enzyme positivity in peritoneal metastases is significantly associated with reduced overall survival and a 2.8fold increased risk of ovarian cancer death); Homo sapiens [Ricciardelli 2015]
- medicine (in HeLa cells, transketolase-like enzyme 1 mRNA is specifically overexpressed compared with normal human endocervical epithelial cells. After anti-transketolase-like enzyme 1 siRNA treatment, total transketolase activity is significantly reduced and cell proliferation is remarkably inhibited. In endocervical epithelia cells, total transketolase activity and cell proliferation have no significant differences after siRNA treatment); Homo sapiens [Chen 2009]
- medicine (initially abnormal erythrocyte transketolase activity and/or the thiamin pyrophosphate effect, indicating intracellular cofactor deficiency, usually improves with thiamin administration); Homo sapiens [Lonsdale 2006]
- medicine (is crucial for optimal brain function. Abnormal transketolase expression and/or activity are implicated in a number of diseases where thiamin availability is low, including Wernicke-Korsakoffs Syndrome and alcoholism); Homo sapiens [Alexander-Kaufman 2009]
- medicine (marked subset of breast cancers show a TKTL1 overexpression which correlates significantly with Her2/neu overexpression. In contrast to colon and urothelial cancer from previous studies, TKTL1 overexpression is not associated with a poor patient outcome in the examined study population. TKTL1 represents a novel metabolic biomarker in breast cancer, and a possible future target for mechanism-driven drug development); Homo sapiens [Foeldi 2007]
- medicine (six out of 15 anaplastic nephroblastomas analyzed show staining of transketolase-like enzyme 1 in 80100% of the tumour. None of the 13 non-anaplastic nephroblastomas analyzed shows transketolase-like enzyme 1 staining in more than 80% of the tumour. Transketolase-like enzyme 1 expression is associated with the presence of anaplasia and may be a mechanism via which anaplastic tumour cells thrive under different conditions); Homo sapiens [Wu 2009]
- medicine (the transketolase-like-1 gene plays an important role in total transketolase activity and in cell proliferation of human colon cancer. Transketolase-like-1 may serve as a target for novel anticancer therapies); Homo sapiens [Hu 2007]
- medicine (transketolase may emerge as a target of multiple sclerosis cerebro-spinal fluid autoimmune response); Homo sapiens [Lovato 2008]
- medicine (treatment of hyperglycemic mice with BM-derived IPCs transplantation and benfotiamine, whereby activation of transketolase by benfotiamine can be playing a significant role in upregulation of both glucose metabolism and insulin protein synthesis); Rattus norvegicus [Oh 2009]
- medicine (upregulation of TKTL1 in the metabolism of astrocytic gliomas with different degrees of malignancy. Percentage of positive cells for TKTL1 and p-Akt are significantly correlated. These observations can lead to additional therapeutic options targeting a specific blockade of TKTL1 enzyme activity); Homo sapiens [Voelker 2008]
- pharmacology (benfotiamine treatment activates glucose metabolism in INS-1 cells in high-glucose culture conditions and maximizes the cells' ability to synthesize insulin. Treatment activates glucokinase); Rattus norvegicus [Oh 2009]
- synthesis (desing of an enzyme microreaktor by reversible immobilization of His6-tagged enzyme a 200-microm ID fused silica capillary for quantitative kinetic analysis. Transketolase kinetic parameters in the mircoreactor are comparable with those measured in free solution. Quantitative elution of the immobilized transketolase and the regeneration and reuse of the derivatized capillary over five cycles are possible); Escherichia coli [Matosevic 2009]
- synthesis (mathematical model for the modes of operation in the reaction of beta-hydroxypyruvate and glycolaldehyde as an alternative to a batch process. The performance of the system strongly depends on the solubility of beta-hydroxypyruvate. The best option for the base case scenario is to use an initial beta-hydroxypyruvate concentration at its solubility level with a slight excess of glycolaldehyde and an initial catalyst concentration of 0.5 g/l for 120 min); Escherichia coli [Sayar 2009b]

Names used:
- Rv1449c; Mycobacterium tuberculosis [Shcherbakova 2022, Gushchina 2023]
- STM14_2885; Salmonella enterica subsp. enterica serovar Typhimurium [Shaw 2018]
- STM14_2886; Salmonella enterica subsp. enterica serovar Typhimurium [Shaw 2018]
- TK16; Chromobacterium violaceum [Henriquez 2020]
- TKA; Escherichia coli [Asztalos 2007, Klaus 2017]
- TKL; Neoporphyra haitanensis [Shi 2019]
- TKL1; Saccharomyces cerevisiae, Arabidopsis thaliana [Matsushika 2012, Khozaei 2015, Huo 2018, Zhao 2018]
- TKL1 (isoform); Moniliella megachiliensis [Iwata 2017]
- Tkl2; Saccharomyces cerevisiae, Arabidopsis thaliana [Matsushika 2012, Khozaei 2015]
- Tkl2 (isoform); Moniliella megachiliensis [Iwata 2017]
- TKT; Escherichia coli, Homo sapiens, Leishmania mexicana, Bacillus methanolicus, Saccharum officinarum [Lee 2008, Zhang 2008, Naula 2008, Mitschke 2010, Markert 2014, Xu 2016, Kalhori 2013, Ricciardelli 2015, Mesquita 2015]
- TKT10; Craterostigma plantagineum [Zhang 2016]
- TKT3; Craterostigma plantagineum [Zhang 2016]
- TKT7; Craterostigma plantagineum [Zhang 2016]
- TktA; Escherichia coli, Ligilactobacillus salivarius [Aucamp 2008, Miller 2007, Hibbert 2007, Hibbert 2008, Domain 2007, Harinarayanan 2008, Horsham 2010, Lukacik 2015, Baierl 2018, Payongsri 2015]
- TktA (isoform); Escherichia coli, Salmonella enterica subsp. enterica serovar Typhimurium [Vimala 2016, Shaw 2018]
- TktB; Escherichia coli [Harinarayanan 2008]
- TktB (isoform); Escherichia coli, Salmonella enterica subsp. enterica serovar Typhimurium [Vimala 2016, Shaw 2018]
- TKTc (isoform); Bacillus methanolicus, Salmonella enterica subsp. enterica serovar Typhimurium [Markert 2014, Shaw 2018]
- TKTL-1; Homo sapiens [Froehlich 2009]
- TKTL1; Homo sapiens [Voelker 2008, Hu 2007, Zerilli 2008, Zhang 2008, Voelker 2007, Krockenberger 2007, Kohrenhagen 2008, Foeldi 2007, Wu 2009]
- TKTL2; Homo sapiens [Zhang 2008]
- TKTp (isoform); Bacillus methanolicus [Markert 2014]
- transketolase; Moniliella megachiliensis [Sawada 2009]
- transketolase 10; Craterostigma plantagineum [Zhang 2016]
- transketolase 3; Craterostigma plantagineum [Zhang 2016]
- transketolase 7; Craterostigma plantagineum [Zhang 2016]
- transketolase A; Escherichia coli [Asztalos 2007, Domain 2007, Harinarayanan 2008, Klaus 2017]
- transketolase B; Escherichia coli [Harinarayanan 2008]
- transketolase like 1; Homo sapiens [Froehlich 2009]
- transketolase-1; Arabidopsis thaliana [Zhao 2018]
- transketolase-like 1; Homo sapiens [Voelker 2008, Zerilli 2008, Krockenberger 2007, Kohrenhagen 2008]
- transketolase-like enzyme 1; Homo sapiens [Kohrenhagen 2008, Wu 2009, Chen 2009]
- transketolase-like-1; Homo sapiens [Hu 2007, Zhang 2008, Voelker 2007]
- transketolase-like-1-gene; Homo sapiens [Foeldi 2007]
- transketolase-like-2; Homo sapiens [Zhang 2008]

References:
[Klein 1977] Klein, H.; Brand, K. Purification and properties of transketolase from Candida utilis (1977), Hoppe-Seyler's Z. Physiol. Chem., 358, 1325-1337.
[Demuynck 1990] Demuynck, C.; Fisson, F.; Bennani-Baiti, I.; Samaki, H.; Mani, J.C. Immunoaffinity purification of transketolases from yeast and spnich leaves (1990), Agric. Biol. Chem., 54, 3073-3078.
[Murphy 1982] Murphy, D.J.; Walker, D.A. The properties from transketolase from photosynthetic tissue (1982), Planta, 155, 316-320.
[Warnock 1982] Warnock, L.G.; Prudhomme, C.R. The isolation and preliminary characterization of apotransketolase from human erythrocytes (1982), Biochem. Biophys. Res. Commun., 106, 719-723.
[Paoletti 1986] Paoletti, F.; Aldinucci, D. Immunoaffinity purification of rat liver transketolase: evidence for multiple forms of the enzyme (1986), Arch. Biochem. Biophys., 245, 212-219.
[Paoletti 1983] Paoletti, F. Purification and properties of transketolase from fresh rat liver (1983), Arch. Biochem. Biophys., 222, 489-496.
[Bobst 2004] Bobst, C.E.; Tabita, F.R. The role of cysteine 160 in thiamine diphosphate binding of the Calvin-Benson-Bassham cycle transketolase of Rhodobacter sphaeroides (2004), Arch. Biochem. Biophys., 426, 43-54.
[Smith 2006] Smith, M.E.; Kaulmann, U.; Ward, J.M.; Hailes, H.C. A colorimetric assay for screening transketolase activity (2006), Bioorg. Med. Chem., 14, 7062-7065.
[Lee 2008] Lee, J.Y.; Cheong, D.E.; Kim, G.J. A novel assay system for the measurement of transketolase activity using xylulokinase from Saccharomyces cerevisiae (2008), Biotechnol. Lett., 30, 899-904.
[Voelker 2008] Voelker, H.U.; Hagemann, C.; Coy, J.; Wittig, R.; Sommer, S.; Stojic, J.; Haubitz, I.; Vince, G.H.; Kaemmerer, U.; Monoranu, C.M. Expression of transketolase-like 1 and activation of Akt in grade IV glioblastomas compared with grades II and III astrocytic gliomas (2008), Am. J. Clin. Pathol., 130, 50-57.
[Hu 2007] Hu, L.H.; Yang, J.H.; Zhang, D.T.; Zhang, S.; Wang, L.; Cai, P.C.; Zheng, J.F.; Huang, J.S. The TKTL1 gene influences total transketolase activity and cell proliferation in human colon cancer LoVo cells (2007), Anticancer Drugs, 18, 427-433.
[Yurshev 2007] Yurshev, V.A.; Sevostyanova, I.A.; Solovjeva, O.N.; Zabrodskaya, S.V.; Kochetov, G.A. Nonequivalence of transketolase active centers with respect to acceptor substrate binding (2007), Biochem. Biophys. Res. Commun., 361, 1044-1047.
[Asztalos 2007] Asztalos, P.; Parthier, C.; Golbik, R.; Kleinschmidt, M.; Huebner, G.; Weiss, M.S.; Friedemann, R.; Wille, G.; Tittmann, K. Strain and near attack conformers in enzymic thiamin catalysis: X-ray crystallographic snapshots of bacterial transketolase in covalent complex with donor ketoses xylulose 5-phosphate and fructose 6-phosphate, and in noncovalent complex with acceptor aldose ribose 5-phosphate (2007), Biochemistry, 46, 12037-12052.
[Thomas 2008a] Thomas, A.A.; Le Huerou, Y.; De Meese, J.; Gunawardana, I.; Kaplan, T.; Romoff, T.T.; Gonzales, S.S.; Condroski, K.; Boyd, S.A.; Ballard, J.; Bernat, B.; DeWolf, W.; Han, M.; Lee, P.; Lemieux, C.; Pedersen, R.; Pheneger, J.; Poch, G.; Smith, D.; Sullivan, F.; Weiler, S.; Wright, S.K.; Lin, J.; Brandhuber, B.; Vigers, G. Synthesis, in vitro and in vivo activity of thiamine antagonist transketolase inhibitors (2008), Bioorg. Med. Chem. Lett., 18, 2206-2210.
[Le Huerou 2008] Le Huerou, Y.; Gunawardana, I.; Thomas, A.A.; Boyd, S.A.; de Meese, J.; Dewolf, W.; Gonzales, S.S.; Han, M.; Hayter, L.; Kaplan, T.; Lemieux, C.; Lee, P.; Pheneger, J.; Poch, G.; Romoff, T.T.; Sullivan, F.; Weiler, S.; Wright, S.K.; Lin, J. Prodrug thiamine analogs as inhibitors of the enzyme transketolase (2008), Bioorg. Med. Chem. Lett., 18, 505-508.
[Thomas 2008b] Thomas, A.A.; De Meese, J.; Le Huerou, Y.; Boyd, S.A.; Romoff, T.T.; Gonzales, S.S.; Gunawardana, I.; Kaplan, T.; Sullivan, F.; Condroski, K.; Lyssikatos, J.P.; Aicher, T.D.; Ballard, J.; Bernat, B.; DeWolf, W.; Han, M.; Lemieux, C.; Smith, D.; Weiler, S.; Wright, S.K.; Vigers, G.; Brandhuber, B. Non-charged thiamine analogs as inhibitors of enzyme transketolase (2008), Bioorg. Med. Chem. Lett., 18, 509-512.
[Aucamp 2008] Aucamp, J.P.; Martinez-Torres, R.J.; Hibbert, E.G.; Dalby, P.A. A microplate-based evaluation of complex denaturation pathways: structural stability of Escherichia coli transketolase (2008), Biotechnol. Bioeng., 99, 1303-1310.
[Miller 2007] Miller, O.J.; Hibbert, E.G.; Ingram, C.U.; Lye, G.J.; Dalby, P.A. Optimisation and evaluation of a generic microplate-based HPLC screen for transketolase activity (2007), Biotechnol. Lett., 29, 1759-1770.
[Zerilli 2008] Zerilli, M.; Amato, M.C.; Martorana, A.; Cabibi, D.; Coy, J.F.; Cappello, F.; Pompei, G.; Russo, A.; Giordano, C.; Rodolico, V. Increased expression of transketolase-like-1 in papillary thyroid carcinomas smaller than 1.5 cm in diameter is associated with lymph-node metastases (2008), Cancer, 113, 936-944.
[Zhang 2008] Zhang, S.; Yue, J.X.; Yang, J.H.; Cai, P.C.; Kong, W.J. Overexpression of transketolase protein TKTL1 is associated with occurrence and progression in nasopharyngeal carcinoma: a potential therapeutic target in nasopharyngeal carcinoma (2008), Cancer Biol. Ther., 7, 517-522.
[Chen 2007] Chen, B.H.; Baganz, F.; Woodley, J.M. Modelling and optimization of a transketolase-mediated carbon-carbon bond formation reaction (2007), Chem. Eng. Sci., 62, 3178-3184.
[Martinez-Torres 2007] Martinez-Torres, R.J.; Aucamp, J.P.; George, R.; Dalby, P.A. Structural stability of E. coli transketolase to urea denaturation (2007), Enzyme Microb. Technol., 41, 653-662.
[Voelker 2007] Voelker, H.U.; Scheich, M.; Schmausser, B.; Kaemmerer, U.; Eck, M. Overexpression of transketolase TKTL1 is associated with shorter survival in laryngeal squamous cell carcinomas (2007), Eur. Arch. Otorhinolaryngol., 264, 1431-1436.
[Lonsdale 2006] Lonsdale, D. Three case reports to illustrate clinical applications in the use of erythrocyte transketolase (2006), Evid. Based. Complement Alternat. Med., 4, 247-250.
[Alexander-Kaufman 2009] Alexander-Kaufman, K.; Harper, C. Transketolase: Observations in alcohol-related brain damage research (2009), Int. J. Biochem. Cell Biol., 41, 717-720.
[Krockenberger 2007] Krockenberger, M.; Honig, A.; Rieger, L.; Coy, J.F.; Sutterlin, M.; Kapp, M.; Horn, E.; Dietl, J.; Kammerer, U. Transketolase-like 1 expression correlates with subtypes of ovarian cancer and the presence of distant metastases (2007), Int. J. Gynecol. Cancer, 17, 101-106.
[Froehlich 2009] Froehlich, E.; Fink, I.; Wahl, R. Is transketolase like 1 a target for the treatment of differentiated thyroid carcinoma? A study on thyroid cancer cell lines (2009), Invest. New Drugs, 27, 297-303.
[Naula 2008] Naula, C.; Alibu, V.P.; Brock, J.M.; Veitch, N.J.; Burchmore, R.J.; Barrett, M.P. A new erythrose 4-phosphate dehydrogenase coupled assay for transketolase (2008), J. Biochem. Biophys. Methods, 70, 1185-1187.
[Hibbert 2007] Hibbert, E.G.; Senussi, T.; Costelloe, S.J.; Lei, W.; Smith, M.E.; Ward, J.M.; Hailes, H.C.; Dalby, P.A. Directed evolution of transketolase activity on non-phosphorylated substrates (2007), J. Biotechnol., 131, 425-432.
[Hibbert 2008] Hibbert, E.G.; Senussi, T.; Smith, M.E.; Costelloe, S.J.; Ward, J.M.; Hailes, H.C.; Dalby, P.A. Directed evolution of transketolase substrate specificity towards an aliphatic aldehyde (2008), J. Biotechnol., 134, 240-245.
[Kohrenhagen 2008] Kohrenhagen, N.; Voelker, H.U.; Schmidt, M.; Kapp, M.; Krockenberger, M.; Frambach, T.; Dietl, J.; Kammerer, U. Expression of transketolase-like 1 (TKTL1) and p-Akt correlates with the progression of cervical neoplasia (2008), J. Obstet. Gynaecol. Res., 34, 293-300.
[Joshi 2008] Joshi, S.; Singh, A.R.; Kumar, A.; Misra, P.C.; Siddiqi, M.I.; Saxena, J.K. Molecular cloning and characterization of Plasmodium falciparum transketolase (2008), Mol. Biochem. Parasitol., 160, 32-41.
[Lovato 2008] Lovato, L.; Cianti, R.; Gini, B.; Marconi, S.; Bianchi, L.; Armini, A.; Anghileri, E.; Locatelli, F.; Paoletti, F.; Franciotta, D.; Bini, L.; Bonetti, B. Transketolase and CNPase I are specifically recognized by IgG autoantibodies in multiple sclerosis patients (2008), Mol. Cell. Proteomics, 7, 2337-2349.
[Domain 2007] Domain, F.; Bina, X.R.; Levy, S.B. Transketolase A, an enzyme in central metabolism, derepresses the marRAB multiple antibiotic resistance operon of Escherichia coli by interaction with MarR (2007), Mol. Microbiol., 66, 383-394.
[Harinarayanan 2008] Harinarayanan, R.; Murphy, H.; Cashel, M. Synthetic growth phenotypes of Escherichia coli lacking ppGpp and transketolase A (tktA) are due to ppGpp-mediated transcriptional regulation of tktB (2008), Mol. Microbiol., 69, 882-894.
[Foeldi 2007] Foeldi, M.; Stickeler, E.; Bau, L.; Kretz, O.; Watermann, D.; Gitsch, G.; Kayser, G.; Zur Hausen, A.; Coy, J.F. Transketolase protein TKTL1 overexpression: A potential biomarker and therapeutic target in breast cancer (2007), Oncol. Rep., 17, 841-845.
[Oh 2009] Oh, S.H.; Witek, R.P.; Bae, S.H.; Darwiche, H.A.; Jung, Y.; Pi, L.; Brown, A.; Petersen, B.E. Detection of transketolase in bone marrow-derived insulin producing cells: Benfotiamine enhances insulin synthesis and glucose metabolism (2009), Stem Cells Dev., 18, 37-46.
[Charmantray 2008] Charmantray, F.; Helaine, V.; Lasikova, A.; Legeret, B.; Hecquet, L. Chemoenzymatic synthesis of L-tyrosine derivative for a transketolase assay (2008), Tetrahedron Lett., 49, 3229-3233.
[Sayar 2009b] Sayar, N.; Chen, B.; Lye, G.; Woodley, J. Process modelling and simulation of a transketolase mediated reaction: Analysis of alternative modes of operation (2009), Biochem. Eng. J., 47, 10-18.
[Matosevic 2009] Matosevic, S.; Lye, G.J.; Baganz, F. Design and characterization of a prototype enzyme microreactor: Quantification of immobilized transketolase kinetics (2009), Biotechnol. Prog., 26, 118-126.
[Wu 2009] Wu, H.T.; Allie, N.; Myer, L.; Govender, D. Anaplastic nephroblastomas express transketolase-like enzyme 1 (2009), J. Clin. Pathol., 62, 460-463.
[Chen 2009] Chen, H.; Yue, J.; Yang, S.; Ding, H.; Zhao, R.; Zhang, S. Overexpression of transketolase-like gene 1 is associated with cell proliferation in uterine cervix cancer (2009), J. Exp. Clin. Cancer Res., 28, 43-55.
[Sawada 2009] Sawada, K.; Taki, A.; Yamakawa, T.; Seki, M. Key role for transketolase activity in erythritol production by Trichosporonoides megachiliensis SN-G42 (2009), J. Biosci. Bioeng., 108, 385-390.
[Horsham 2010] Horsham, M.; Saxby, H.; Blake, J.; Isaacs, N.W.; Mitchell, T.J.; Riboldi-Tunnicliffe, A. Expression, purification, crystallization and preliminary X-ray crystallographic data from TktA, a transketolase from the lactic acid bacterium Lactobacillus salivarius (2010), Acta Crystallogr. Sect. F, 66, 899-901.
[Meshalkina 2010] Meshalkina, L.E.; Solovjeva, O.N.; Khodak, Y.A.; Drutsa, V.L.; Kochetov, G.A. Isolation and properties of human transketolase (2010), Biochemistry (Moscow), 75, 873-880.
[Matsushika 2012] Matsushika, A.; Goshima, T.; Fujii, T.; Inoue, H.; Sawayama, S.; Yano, S. Characterization of non-oxidative transaldolase and transketolase enzymes in the pentose phosphate pathway with regard to xylose utilization by recombinant Saccharomyces cerevisiae (2012), Enzyme Microb. Technol., 51, 16-25.
[Mitschke 2010] Mitschke, L.; Parthier, C.; Schroeder-Tittmann, K.; Coy, J.; Luedtke, S.; Tittmann, K. The crystal structure of human transketolase and new insights into its mode of action (2010), J. Biol. Chem., 285, 31559-31570.
[Stoffel 2011] Stoffel, S.A.; Alibu, V.P.; Hubert, J.; Ebikeme, C.; Portais, J.C.; Bringaud, F.; Schweingruber, M.E.; Barrett, M.P. Transketolase in Trypanosoma brucei (2011), Mol. Biochem. Parasitol., 179, 1-7.
[Ranoux 2012] Ranoux, A.; Arends, I.; Hanefeld, U. Development of screening methods for transketolase activity and substrate scope (2012), Tetrahedron Lett., 53, 790-793.
[Lukacik 2015] Lukacik, P.; Lobley, C.M.; Bumann, M.; Arena de Souza, V.; Owens, R.J.; OToole, P.W.; Walsh, M.A. High-resolution structures of Lactobacillus salivarius transketolase in the presence and absence of thiamine pyrophosphate (2015), Acta Crystallogr. Sect. F, 71, 1327-1334.
[Abdoul-Zabar 2013] Abdoul-Zabar, J.; Sorel, I.; Helaine, V.; Charmantray, F.; Devamani, T.; Yi, D.; De Berardinis, V.; Louis, D.; Marliere, P.; Fessner, W.; Hecquet, L. Thermostable transketolase from Geobacillus stearothermophilus: Characterization and catalytic properties (2013), Adv. Synth. Catal., 355, 116-128.
[Markert 2014] Markert, B.; Stolzenberger, J.; Brautaset, T.; Wendisch, V.F. Characterization of two transketolases encoded on the chromosome and the plasmid pBM19 of the facultative ribulose monophosphate cycle methylotroph Bacillus methanolicus (2014), BMC Microbiol., 14, 7.
[Vimala 2016] Vimala, A.; Harinarayanan, R. Transketolase activity modulates glycerol-3-phosphate levels in Escherichia coli (2016), Mol. Microbiol., 100, 263-277.
[Khozaei 2015] Khozaei, M.; Fisk, S.; Lawson, T.; Gibon, Y.; Sulpice, R.; Stitt, M.; Lefebvre, S.C.; Raines, C.A. Overexpression of plastid transketolase in tobacco results in a thiamine auxotrophic phenotype (2015), Plant Cell, 27, 432-447.
[Xu 2016] Xu, I.M.; Lai, R.K.; Lin, S.H.; Tse, A.P.; Chiu, D.K.; Koh, H.Y.; Law, C.T.; Wong, C.M.; Cai, Z.; Wong, C.C.; Ng, I.O. Transketolase counteracts oxidative stress to drive cancer development (2016), Proc. Natl. Acad. Sci. USA, 113, 725-734.
[Kalhori 2013] Kalhori, N.; Nulit, R.; Go, R. Cloning, expression and characterization of sugarcane (Saccharum officinarum L.) transketolase (2013), Protein J., 32, 551-559.
[Iwata 2017] Iwata, H.; Kobayashi, Y.; Mizushima, D.; Watanabe, T.; Ogihara, J.; Kasumi, T. Complementary function of two transketolase isoforms from Moniliella megachiliensis in relation to stress response (2017), AMB Express, 7, 45 .
[Pasquini 2017] Pasquini, M.; Fermani, S.; Tedesco, D.; Sciabolini, C.; Crozet, P.; Naldi, M.; Henri, J.; Vothknecht, U.; Bertucci, C.; Lemaire, S.D.; Zaffagnini, M.; Francia, F. Structural basis for the magnesium-dependent activation of transketolase from Chlamydomonas reinhardtii (2017), Biochim. Biophys. Acta, 1861, 2132-2145 .
[Henriquez 2020] Henriquez, M.J.; Braun-Galleani, S.; Nesbeth, D.N. Whole cell biosynthetic activity of Komagataella phaffii (Pichia pastoris) GS115 strains engineered with transgenes encoding Chromobacterium violaceum omega-transaminase alone or combined with native transketolase (2020), Biotechnol. Prog., 36, e2893 .
[Shi 2019] Shi, J.; Wang, W.; Lin, Y.; Xu, K.; Xu, Y.; Ji, D.; Chen, C.; Xie, C. Insight into transketolase of Pyropia haitanensis under desiccation stress based on integrative analysis of omics and transformation (2019), BMC Plant Biol., 19, 475 .
[Baierl 2018] Baierl, A.; Theorell, A.; Mackfeld, U.; Marquardt, P.; Hoffmann, F.; Moers, S.; Noeh, K.; Buchholz, P.; Pleiss, J.; Pohl, M. Towards a mechanistic understanding of factors controlling the stereoselectivity of transketolase (2018), ChemCatChem, 10, 2601-2611 .
[Ricciardelli 2015] Ricciardelli, C.; Lokman, N.A.; Cheruvu, S.; Tan, I.A.; Ween, M.P.; Pyragius, C.E.; Ruszkiewicz, A.; Hoffmann, P.; Oehler, M.K. Transketolase is upregulated in metastatic peritoneal implants and promotes ovarian cancer cell proliferation (2015), Clin. Exp. Metastasis, 32, 441-455 .
[Payongsri 2015] Payongsri, P.; Steadman, D.; Hailes, H.C.; Dalby, P.A. Second generation engineering of transketolase for polar aromatic aldehyde substrates (2015), Enzyme Microb. Technol., 71, 45-52 .
[Saravanan 2017] Saravanan, T.; Reif, M.; Yi, D.; Lorilliere, M.; Charmantray, F.; Hecquet, L.; Fessner, W. Engineering a thermostable transketolase for arylated substrates (2017), Green Chem., 19, 481-489 .
[Klaus 2017] Klaus, A.; Pfirrmann, T.; Glomb, M.A. Transketolase A from E. coli significantly suppresses protein glycation by glycolaldehyde and glyoxal in vitro (2017), J. Agric. Food Chem., 65, 8196-8202 .
[Shaw 2018] Shaw, J.A.; Henard, C.A.; Liu, L.; Dieckman, L.M.; Vazquez-Torres, A.; Bourret, T.J. Salmonella enterica serovar Typhimurium has three transketolase enzymes contributing to the pentose phosphate pathway (2018), J. Biol. Chem., 293, 11271-11282 .
[Zhang 2016] Zhang, Q.; Linnemann, T.V.; Schreiber, L.; Bartels, D. The role of transketolase and octulose in the resurrection plant Craterostigma plantagineum (2016), J. Exp. Bot., 67, 3551-3559 .
[Huo 2018] Huo, J.; Zhao, B.; Zhang, Z.; Xing, J.; Zhang, J.; Dong, J.; Fan, Z. Structure-based discovery and synthesis of potential transketolase inhibitors (2018), Molecules, 23, 2116 .
[Mesquita 2015] Mesquita, A.; Tabara, L.C.; Martinez-Costa, O.; Santos-Rodrigo, N.; Vincent, O.; Escalante, R. Dissecting the function of Atg1 complex in Dictyostelium autophagy reveals a connection with the pentose phosphate pathway enzyme transketolase (2015), Open Biology, 5, 150088 .
[Hsu 2016] Hsu, L.J.; Hsu, N.S.; Wang, Y.L.; Wu, C.J.; Li, T.L. Structural and biochemical interrogation on transketolase from Pichia stipitis for new functionality (2016), Protein Eng. Des. Sel., 29, 513-522 .
[Zhao 2018] Zhao, B.; Huo, J.; Liu, N.; Zhang, J.; Dong, J. Transketolase is identified as a target of herbicidal substance alpha-terthienyl by proteomics (2018), Toxins, 10, 41 .
[Shcherbakova 2022] Shcherbakova, T.A.; Baldin, S.M.; Shumkov, M.S.; Gushchina, I.V.; Nilov, D.K.; Svedas, V.K. Isolation and biochemical characterization of recombinant transketolase from Mycobacterium tuberculosis (2022), Acta naturae, 14, 93-97.
[Gushchina 2023] Gushchina, I.V.; Nilov, D.K.; Shcherbakova, T.A.; Baldin, S.M.; Svedas, V.K. Search for inhibitors of Mycobacterium tuberculosis transketolase in a series of sulfo-substituted compounds (2023), Acta naturae, 15, 81-83.